SGCG: pathway-derived functional interactions
Reactome functional interaction network. Organism: Homo sapiens.

- SGCG is acted on by [expression control] HOXA9.
- SGCG is functionally linked, without direction, to [same complex, shared input] AGRN, DMD, DTNA, DTNB, HSPG2, LAMA1, LAMA2, LAMB1, LAMC1, SGCA, SGCB, SGCD, SGCE, SNTA1, SNTB1, SNTB2, SNTG2, UTRN.
- SGCG is functionally linked, without direction, to [same complex] DAG1, SSPN.